Post-translational modification: synthesis of GPI-anchored proteins

Organism: Homo sapiens
Source: Reactome R-HSA-163125; GO: C-terminal protein lipidation (GO:0006501)

Glycosylphosphatidyl inositol (GPI) acts as a membrane anchor for many cell surface proteins. GPI is synthesized in the endoplasmic reticulum. In humans, a single pathway consisting of eleven reactions appears to be responsible for the synthesis of the major GPI species involved in membrane protein anchoring.
As a nascent protein fated to become GPI-anchored moves into the lumen of the endoplasmic reticulum, it is attacked by a transamidase complex that cleaves it near its carboxy terminus and attaches an acylated GPI moiety. The GPI moiety is deacylated, yielding a protein-GPI conjugate that can be efficiently transported to the Golgi apparatus.

Part of: Post-translational protein modification
Sub-pathways:
- Attachment of GPI anchor to uPAR
- Synthesis of glycosylphosphatidylinositol (GPI)
- Synthesis of dolichyl-phosphate mannose

Steps:

Reaction 1: GPLD1 hydrolyses GPI-anchors from proteins
Reaction: GPI-anchored proteins [plasma membrane] + H2O [extracellular region] → PI [extracellular region] + proteins with cleaved GPI-anchors [extracellular region]
Catalysed by: GPLD1 [extracellular region], GPI anchor phospholipase D activity (EC 3.1.4.50)
Some proteins function at the cell's surface, attached to the plasma membrane via GPI (glycosylphosphatidylinositol) anchors and include enzymes, receptors, cell adhesion molecules and antigens. These GPI-anchored proteins participate in many important cellular functions including immune recognition, complement regulation and intracellular signaling. Phosphatidylinositol-glycan-specific phospholipase D (GPLD1) (Schofield et al. 2000) is a secreted protein that specifically cleaves GPI-anchored proteins by cleaving the linkage between the phosphate and inositol in GPI (Davitz et al. 1987, Low & Prasad 1988). In addition, it also localises to the ER where it can cleave GPI anchor intermediates transiting to the plasma membrane (not shown here). GPLD1 may play a role in the regulation of GPI-anchored proteins on (intra)cellular membranes.
Where:
  GPI-anchored proteins = any of GPI-ART3, GPI-ART4, GPI-CD109, GPI-CD52, GPI-CEACAM7, GPI-CNTN3, GPI-CNTN4, GPI-CNTN5, GPI-CPM, GPI-FCGR3B, GPI-FOLR2, GPI-GP2, GPI-GPIHBP1, GPI-IZUMO1R, GPI-LSAMP, GPI-LY6D, GPI-LY6E, GPI-LY6G6C, GPI-LY6H, GPI-LY6K, GPI-LYPD1, GPI-LYPD2, GPI-LYPD3, GPI-LYPD4, GPI-LYPD5, GPI-LYPD6B, GPI-LYPD8, GPI-MDGA1, GPI-MDGA2(26-931), GPI-MELTF, GPI-MSLN, GPI-NEGR1, GPI-NRN1, GPI-NRN1L, GPI-NTM, GPI-NTNG1, GPI-NTNG2, GPI-OPCML, GPI-OTOA, GPI-PLET1, GPI-PRND, GPI-PRSS21, GPI-PRSS41, GPI-PSCA(12-86), GPI-RAET1G, GPI-RAET1L, GPI-RECK, GPI-RTN4RL1, GPI-RTN4RL2, GPI-SPACA4, GPI-SPRN, GPI-TECTA, GPI-TECTB, GPI-TEX101, GPI-THY1, GPI-ULBP2, GPI-VNN1, GPI-VNN2, GPI-ALPI dimer, GPI-ALPL dimer, GPI-ALPPL2 dimer, CD157 dimer, GPI-CEACAM5 dimer, GPI-LY6G6D dimer, GPI-XPNPEP2 trimer
  GPI-ART3: with L-serine amide at 362
  GPI-ART4: with L-alanine amide at 285
  GPI-CD109: with L-alanine amide at 1420
  GPI-CD52: with L-serine amide at 36
  GPI-CEACAM7: with L-serine amide at 242
  GPI-CNTN3: with L-serine amide at 1002
  GPI-CNTN4: with L-serine amide at 1000
  GPI-CNTN5: with L-serine amide at 1072
  GPI-CPM: with L-serine amide at 423
  GPI-FCGR3B: with L-serine amide at 200
  GPI-FOLR2: with L-asparagine amide at 230
  GPI-GP2: with L-asparagine amide at 512
  GPI-GPIHBP1: with glycine amide at 151
  GPI-IZUMO1R: with L-serine amide at 228
  GPI-LSAMP: with L-asparagine amide at 315
  GPI-LY6D: with L-asparagine amide at 98
  GPI-LY6E: with L-serine amide at 101
  GPI-LY6G6C: with L-serine amide at 99
  GPI-LY6H: with glycine amide at 115
  GPI-LY6K: with glycine amide at 138
  GPI-LYPD1: with L-serine amide at 117
  GPI-LYPD2: with glycine amide at 103
  GPI-LYPD3: with L-cysteine amide at 326
  GPI-LYPD4: with L-alanine amide at 225
  GPI-LYPD5: with L-alanine amide at 225
  GPI-LYPD6B: with L-serine amide at 164
  GPI-LYPD8: with L-asparagine amide at 215
  GPI-MDGA1: with L-serine amide at 932
  GPI-MDGA2(26-931): with L-aspartic acid 1-amide at 931
  GPI-MELTF: with L-cysteine amide at 709
  GPI-MSLN: with L-serine amide at 606
  GPI-NEGR1: with glycine amide at 324
  GPI-NRN1: with glycine amide at 116
  GPI-NRN1L: with L-alanine amide at 139
  GPI-NTM: with L-asparagine amide at 321
  GPI-NTNG1: with L-serine amide at 510
  GPI-NTNG2: with glycine amide at 507
  GPI-OPCML: with L-asparagine amide at 322
  GPI-OTOA: with L-alanine amide at 1130
  GPI-PLET1: with L-serine amide at 187
  GPI-PRND: with glycine amide at 152
  GPI-PRSS21: with L-serine amide at 288
  GPI-PRSS41: with L-serine amide at 299
  GPI-PSCA(12-86): with L-serine amide at 95
  GPI-RAET1G: with glycine amide at 218
  GPI-RAET1L: with glycine amide at 218
  GPI-RECK: with L-serine amide at 942
  GPI-RTN4RL1: with L-serine amide at 420
  GPI-RTN4RL2: with L-cysteine amide at 390
  GPI-SPACA4: with L-asparagine amide at 97
  GPI-SPRN: with glycine amide at 126
  GPI-TECTA: with L-asparagine amide at 2091
  GPI-TECTB: with glycine amide at 305
  GPI-TEX101: with L-asparagine amide at 222
  GPI-THY1: with L-cysteine amide at 130
  GPI-ULBP2: with L-serine amide at 216
  GPI-VNN1: with glycine amide at 491
  GPI-VNN2: with L-cysteine amide at 493
  GPI-ALPI dimer = complex of 2 GPI-ALPI
  GPI-ALPI: with L-aspartic acid 1-amide at 503
  GPI-ALPL dimer = complex of 2 GPI-ALPL
  GPI-ALPL: with L-serine amide at 502
  GPI-ALPPL2 dimer = complex of 2 GPI-ALPPL2 (ALPG)
  GPI-ALPPL2 (ALPG): with L-aspartic acid 1-amide at 503
  CD157 dimer = complex of 2 GPI-BST1
  GPI-BST1: with L-alanine amide at 293
  GPI-CEACAM5 dimer = complex of 2 GPI-CEACAM5
  GPI-CEACAM5: with L-alanine amide at 685
  GPI-LY6G6D dimer = complex of 2 GPI-LY6G6D
  GPI-LY6G6D: with L-serine amide at 104
  GPI-XPNPEP2 trimer = complex of 3 GPI-XPNPEP2
  GPI-XPNPEP2: with L-alanine amide at 649
  PI = 1-phosphatidyl-1D-myo-inositol(1-)
  proteins with cleaved GPI-anchors = any of GPI-ART3, GPI-ART4, GPI-CD109, GPI-CD52, cleaved GPI-CEACAM7, GPI-CNTN3, GPI-CNTN4, GPI-CNTN5, GPI-CPM, GPI-FCGR3B, GPI-FOLR2, GPI-GP2, GPI-GPIHBP1, cleaved GPI-IZUMO1R, GPI-LSAMP, GPI-LY6D, GPI-LY6E, GPI-LY6G6C, GPI-LY6H, GPI-LY6K, GPI-LYPD1, GPI-LYPD2, GPI-LYPD3, GPI-LYPD4, GPI-LYPD5, GPI-LYPD6B, GPI-LYPD8, GPI-MDGA1, cleaved GPI-MDGA2(21-956), GPI-MELTF, GPI-MSLN, GPI-NEGR1, GPI-NRN1, GPI-NRN1L, GPI-NTM, GPI-NTNG1, GPI-NTNG2, GPI-OPCML, GPI-OTOA, GPI-PLET1, GPI-PRND, cleaved GPI-PRSS21, GPI-PRSS41, GPI-PSCA(21-95), GPI-RAET1G, GPI-RAET1L, GPI-RECK, GPI-RTN4RL1, GPI-RTN4RL2, GPI-SPACA4, GPI-SPRN, GPI-TECTA, GPI-TECTB, GPI-TEX101, GPI-THY1, GPI-ULBP2, GPI-VNN1, GPI-VNN2, cleaved GPI-ALPI dimer, cleaved GPI-ALPL dimer, cleaved GPI-ALPPL2 dimer, cleaved GPI-BST1 dimer, cleaved GPI-CEACAM5 dimer, cleaved GPI-LY6G6D dimer, cleaved GPI-XPNPEP2 trimer
  cleaved GPI-CEACAM7: with L-serine amide at 242
  cleaved GPI-IZUMO1R: with L-serine amide at 228
  cleaved GPI-MDGA2(21-956): with L-aspartic acid 1-amide at 931
  cleaved GPI-PRSS21: with L-serine amide at 288
  GPI-PSCA(21-95): with L-serine amide at 95
  cleaved GPI-ALPI dimer = complex of 2 cleaved GPI-ALPI
  cleaved GPI-ALPI: with L-aspartic acid 1-amide at 503
  cleaved GPI-ALPL dimer = complex of 2 cleaved GPI-ALPL
  cleaved GPI-ALPL: with L-serine amide at 502
  cleaved GPI-ALPPL2 dimer = complex of 2 cleaved GPI-ALPPL2 (ALPG)
  cleaved GPI-ALPPL2 (ALPG): with L-aspartic acid 1-amide at 503
  cleaved GPI-BST1 dimer = complex of 2 cleaved GPI-BST1
  cleaved GPI-BST1: with L-alanine amide at 293
  cleaved GPI-CEACAM5 dimer = complex of 2 cleaved GPI-CEACAM5
  cleaved GPI-CEACAM5: with L-alanine amide at 685
  cleaved GPI-LY6G6D dimer = complex of 2 cleaved GPI-LY6G6D
  cleaved GPI-LY6G6D: with L-serine amide at 104
  cleaved GPI-XPNPEP2 trimer = complex of 3 cleaved GPI-XPNPEP2
  cleaved GPI-XPNPEP2: with L-alanine amide at 649
PMID: 3422494, 11072085, 2443973

Members (sub-pathways included) (93): ALPG, ALPI, ALPL, ART3, ART4, BST1, CD109, CD52, CEACAM5, CEACAM7, CNTN3, CNTN4, CNTN5, CPM, DPM1, DPM2, DPM3, FCGR3B, FOLR2, GP2, GPAA1, GPIHBP1, GPLD1, IZUMO1R, LSAMP, LY6D, LY6E, LY6G6C, LY6G6D, LY6H, LY6K, LYPD1, LYPD2, LYPD3, LYPD4, LYPD5, LYPD6B, LYPD8, MDGA1, MDGA2, MELTF, MSLN, NEGR1, NRN1, NRN1L, NTM, NTNG1, NTNG2, OPCML, OTOA, PGAP1, PIGA, PIGB, PIGC, PIGF, PIGG, PIGH, PIGK, PIGL, PIGM, PIGN, PIGO, PIGP, PIGQ, PIGS, PIGT, PIGU, PIGV, PIGW, PIGX, PIGY, PIGZ, PLAUR, PLET1, PRND, PRSS21, PRSS41, PSCA, RAET1G, RAET1L, RECK, RTN4RL1, RTN4RL2, SPACA4, SPRN, TECTA, TECTB, TEX101, THY1, ULBP2, VNN1, VNN2, XPNPEP2